Curated chemical-gene interactions, Comparative Toxicogenomics Database
Organism: Canis lupus familiaris

Effects on cell and tissue processes:
- the compound results in increased regulation of blood pressure, in Cardiovascular System (PMID 1917406)

Compound: Iopamidol (MeSH D007479)
